SynGO synapse annotation of Picalm
GO-CAM causal activity model. Organism: Rattus norvegicus.
Rationale: In figures 4 and 6, the authors use immunogold electron microscopy to localize CALM in rat synapses. Figure 4 is synapses from CA1 neurons and figure 6 is synapses from cerebellar granule cells on Purkinje neurons.. Experimental description: From results, "Two rats were processed for postembedding immunogold labelling..."

Annotated activities:
1. activity of Picalm [electron microscopy, immunodetection assay: PMID 15558718]
   occurs in: postsynapse (part of parallel fiber to Purkinje cell synapse) [PMID 15558718]

2. activity of Picalm [electron microscopy, immunodetection assay: PMID 15558718]
   occurs in: postsynapse (part of Schaffer collateral - CA1 synapse) [PMID 15558718]

Gene products: Picalm